Participants:
- N(6),N(6)-dimethyl-L-lysyl(27)-[histone H3]: GENERIC:15539; reactive part N(6),N(6)-dimethyl-L-lysine residue (CHEBI:61976, position 27)
- 2-oxoglutarate [2-oxoglutarate(2−)]: CHEBI:16810; formula C5H4O5, charge -2; SMILES O=C([O-])CCC(=O)C(=O)[O-]
- O2 [dioxygen]: CHEBI:15379; formula O2, charge 0; SMILES O=O
- N(6)-methyl-L-lysyl(27)-[histone H3]: GENERIC:15544; reactive part N(6)-methyl-L-lysine residue (CHEBI:61929, position 27)
- formaldehyde: CHEBI:16842; formula CH2O, charge 0; SMILES C=O
- succinate [succinate(2−)]: CHEBI:30031; formula C4H4O4, charge -2; SMILES O=C([O-])CCC(=O)[O-]
- CO2 [carbon dioxide]: CHEBI:16526; formula CO2, charge 0; SMILES O=C=O
Reaction SMILES (left to right): *N[C@@H](CCCC[NH+](C)C)C(*)=O.O=C([O-])CCC(=O)C(=O)[O-].O=O>>*N[C@@H](CCCC[NH2+]C)C(*)=O.[H]C([H])=O.O=C([O-])CCC(=O)[O-].O=C=O
Status: approved, chemically balanced.

Enzymes curated in Swiss-Prot (3 proteins, 1 organisms):
- Arabidopsis thaliana (Mouse-ear cress): JMJ32, Lysine-specific demethylase JMJ32 (Q0WVR4; physiological direction left-to-right; experimental; PMID:25267112); ELF6, Lysine-specific demethylase ELF6 (Q6BDA0; physiological direction left-to-right; experimental; PMID:25219852, PMID:33107825); REF6, Lysine-specific demethylase REF6 (Q9STM3; physiological direction left-to-right; experimental; PMID:33107825)

Literature: PMID:17825402, PMID:17761849, PMID:18003914, PMID:17851529, PMID:17923864

These participants make up RHEA:60232: N(6),N(6)-dimethyl-L-lysyl(27)-[histone H3] + 2-oxoglutarate + O2 = N(6)-methyl-L-lysyl(27)-[histone H3] + formaldehyde + succinate + CO2
Cross-references: MetaCyc RXN-20630
Comment: RHEA:60232 part of RHEA:60224 RHEA:60232 part of RHEA:67800
Specific form of: N(6),N(6)-dimethyl-L-lysyl-[protein] + 2-oxoglutarate + O2 = N(6)-methyl-L-lysyl-[protein] + formaldehyde + succinate + CO2 (RHEA:61948)
